MNXR106493: N-(carboxymethyl)-D-alanine:NAD+ oxidoreductase (glycine-forming)

Reaction: NADH + H(+) + pyruvate + glycine = N-(carboxymethyl)-D-alanine + NAD(+) + H2O
Mass and charge balanced.
Compounds:
- NADH (MNXM10; chebi:57945), C21H27N7O14P2, charge -2, SMILES NC(=O)C1=CN([C@@H]2O[C@H](COP(=O)([O-])OP(=O)([O-])OC[C@H]3O[C@@H](N4C=NC5=C4N=CN=C5N)[C@H](O)[C@@H]3O)[C@@H](O)[C@H]2O)C=CC1
- H(+) (MNXM1; mnx:PROTON), H, charge 1, SMILES [H+]
- pyruvate (MNXM23; chebi:15361), C3H3O3, charge -1, SMILES CC(=O)C(=O)[O-]
- glycine (MNXM29; chebi:57305), C2H5NO2, charge 0, SMILES [NH3+]CC(=O)[O-]
- N-(carboxymethyl)-D-alanine (MNXM4696; chebi:57773), C5H8NO4, charge -1, SMILES C[C@@H]([NH2+]CC(=O)[O-])C(=O)[O-]
- NAD(+) (MNXM8; chebi:57540), C21H26N7O14P2, charge -1, SMILES NC(=O)C1=CC=C[N+]([C@@H]2O[C@H](COP(=O)([O-])OP(=O)([O-])OC[C@H]3O[C@@H](N4C=NC5=C4N=CN=C5N)[C@H](O)[C@@H]3O)[C@@H](O)[C@H]2O)=C1
- H2O (WATER; mnx:WATER), H2O, charge 0, SMILES [H]O[H]
EC numbers: 1.5.1.22 (strombine dehydrogenase)

The same reaction in each source database:
- KEGG R00368 (N-(carboxymethyl)-D-alanine:NAD+ oxidoreductase (glycine-forming)): N-(Carboxymethyl)-D-alanine + NAD+ + H2O <=> Glycine + Pyruvate + NADH + H+
- MetaCyc STROMBINE-DEHYDROGENASE-RXN: H2O + NAD+ + strombine <= H+ + NADH + pyruvate + glycine
- Rhea 14061: N-(carboxymethyl)-D-alanine + NAD(+) + H2O = glycine + pyruvate + NADH + H(+)
- ModelSEED rxn00271 (N-(carboxymethyl)-D-alanine:NAD+ oxidoreductase (glycine-forming); N-(carboxymethyl)-D-alanine: NAD+ oxidoreductase; R00368; strombine dehydrogenase; strombine[N-(carboxymethyl)-D-alanine]dehydrogenase): H2O + NAD + N-(Carboxymethyl)-D-alanine = NADH + Pyruvate + Glycine + H+
